conserved hypothetical protein (PA1517)

Organism: Pseudomonas aeruginosa PAO1
Location: Cytoplasmic
General function: carbohydrate metabolic process
Specific function: hydrolase activity, acting on carbon-nitrogen (but not peptide) bonds, catalytic activity

Gene Ontology:
Function: hydrolase activity, acting on carbon-nitrogen (but not peptide) bonds; catalytic activity
Process: carbohydrate metabolic process